Neopterin
Rattus norvegicus, Comparative Toxicogenomics Database, MeSH D019798

Effects on cell and tissue processes:
- [Paraquat results in increased activation of immune response] which results in increased abundance of Neopterin, in Serum (PMID 24818613)
